Nuclear import of PER and TIM

Organism: Drosophila melanogaster
Source: Reactome R-DME-432490

Spatzle (SPZ) dimer binding leads to Toll (TL) receptor homodimerisation and activation.
PMID: 16139204

Part of: Circadian Clock pathway

Steps in order:

Reaction 1: Phosphorylated PER transports from the cytosol to the nucleus
Equation: Phospho (multi-site 2) PER:DCO [cytosol] => Phospho (multi-site 2) PER:DCO [nucleoplasm]
Phosphorylated Period (PER):Discs Overgrown (DCO) complex is imported into the nucleus from the cytosol.
Where:
  Phospho (multi-site 2) PER:DCO = complex of DCO, Phospho (multi-site 2) PER
  Phospho (multi-site 2) PER: with O-phospho-L-serine at 47, O-phospho-L-serine at 149, O-phospho-L-serine at 151, O-phospho-L-serine at 153
PMID: 12944510, 18815259, 15930393, 12122057, 11430804, 16410523
Follows, from another pathway: Phosphorylated TIM:PER heterodimer dissociate (in Phosphorylation of PER and TIM)
Next: step 2

Reaction 2: Phosphorylated TIM transports from the cytosol to the nucleus
Equation: Phospho TIM [cytosol] => Phospho TIM [nucleoplasm]
After the phosphorylated Period (PER):Discs Overgrown (DCO) complex has entered the nucleus, phosphorylated Timeless (TIM) does the same. The time frame between the two events appears to be variable, depending on the type of neuronal clock cell, and can be up to a few hours later. It is currently not known whether casein kinase II (CK2) is bound to PER and/or TIM and whether it travels with either from the cytosol to the nucleus.
Where:
  Phospho TIM: with phosphorylated residue
PMID: 12944510, 15930393, 12122057, 16410523
Leads on, in another pathway, to: Phosphorylated PER rebinds to phosphorylated TIM (in Transcription repression by PER and activation by PDP1)

Participating genes (3): dco, per, tim